Organism: Homo sapiens

Regulation collected from pathway and interaction resources:
FOXP3 (Forkhead box protein P3) regulates transcription of [this gene product] [HTRIdb; PMID 20554955]

Intercellular roles and location: intracellular

Target: IARS2
Identifier: Q9NSE4
Protein name: Isoleucine--tRNA ligase, mitochondrial